Arhgap21 (MGI:MGI:1918685)
GO-CAM causal activity model. Organism: Mus musculus.

Annotated activities:
- Arhgap21 acts causally upstream of or within regulation of endocytosis (occurs in brain microvascular endothelial cell) [mutant phenotype: PMID 24792215]
Other statements:
- Arhgap21 (located in plasma membrane (part of brain microvascular endothelial cell)) [direct assay: PMID 24792215]